Pathway figure: More Than Cholesterol Catabolism: Regulatory Vulnerabilities in Mycobacterium tuberculosis
Paper: More Than Cholesterol Catabolism: Regulatory Vulnerabilities in Mycobacterium tuberculosis. Amber C. Bonds, et al. Curr Opin Chem Biol. 2018 Jun;44:39-46. PMC6005656, Figure 2

Caption: Cholesterol catabolic enzymes are post-translationally regulated by acetylation, succinylation, and redox potential. (A) The cholesterol catabolic pathway and the enzymes involved that are post-translationally regulated. (B) The different post-translational regulatory mechanisms for catabolic enzymes. The cAMP-dependent MtPat acetylates lysine and this modification is removed by NAD+-dependent sirtuin, CobB. CobB also functions as a desuccinylase. Disulfide formation in FadA5 regulates catalytic activity and is reversible.
